Thermodynamics of the reactions of dipeptidyl-peptidase I (EC 3.4.14.1), NIST TECRDB

glycyl-L-phenylalaninamide(aq) + H2O(l) = glycyl-L-phenylalanine(aq) + ammonia(aq)
  Sturtevant J.M.; J. Am. Chem. Soc.; 75 2016 (1953). Method: calorimetry. Buffer: sodium phosphate (0.05 mol dm-3) and/or sodium acetate (0.05 mol dm-3) + sodium phosphate + sodium acetate.
  - ΔH -24.6 kJ/mol, T 298.15 K, pH 4.69
glycyl-L-phenylalaninamide(aq) + H2O(l) = glycyl-L-phenylalanine(aq) + ammonia(aq)
  Sturtevant J.M.; J. Am. Chem. Soc.; 75 2016 (1953). Method: calorimetry. Buffer: sodium phosphate (0.05 mol dm-3) and/or sodium acetate (0.05 mol dm-3).
  - ΔH -26.3 kJ/mol, T 298.15 K, pH 4.85
  - ΔH -26.4 kJ/mol, T 298.15 K, pH 5.09
  - ΔH -27.4 kJ/mol, T 298.15 K, pH 5.11
  - ΔH -25.6 kJ/mol, T 298.15 K, pH 5.65